Reactions of a pathway with the enzymes measured for them
1. 2,3-Dehydroacyl-CoA + Acylglycerol <-> Coenzyme A + 1,2-Diacyl-sn-glycerol
2. UDPglucose + HSO3- <-> H2O + UDP-6-sulfoquinovose
3. Phosphoenolpyruvate + Dihydroxyacetone <-> Glycerone phosphate + Pyruvate
   phosphoenolpyruvate---glycerone phosphotransferase (EC 2.7.1.121): Escherichia coli dhaM (P37349), dhaL (P76014), dhaK (P76015)
   inhibitors (-): 1-Chloro-3-hydroxyacetone; Glyceraldehyde
   cofactors: DhaL; DhaM
4. 1,2-Propanediol <-> H2O + Propanal
5. NADP+ + 1,2-Propanediol <-> H+ + NADPH + Lactaldehyde
   alcohol dehydrogenase (EC 1.1.1.1): Pyrococcus furiosus adhA (O73949)
   lactaldehyde reductase (NADPH) (EC 1.1.1.55): Sus scrofa
   inhibitors (-): N-Ethylmaleimide
6. H+ + NADPH + 4-Carboxybenzaldehyde <-> NADP+ + 4-Carboxybenzyl alcohol
   alcohol dehydrogenase (NADP+) (EC 1.1.1.2): Bos taurus AKR1A1 (Q3ZCJ2); Gallus gallus; Homo sapiens AKR1A1 (P14550); Sus scrofa AKR1A1 (P50578)
   With NAD(+) or NADP(+) as acceptor (EC 1.1.1): Mus musculus
   aldehyde reductase (EC 1.1.1.21): Homo sapiens AKR1B10 (O60218), AKR1B1 (P15121)
   carbonyl reductase (NADPH) (EC 1.1.1.184): Homo sapiens CBR3 (O75828)
7. Phosphatidylglycerol + Diglucosyl-diacylglycerol <-> Diacylglycerol + Glycerophosphoglycoglycerolipid
8. H2O + NADP+ + Glyceraldehyde <-> H+ + NADPH + Glycerate
   aminobutyraldehyde dehydrogenase (EC 1.2.1.19): Escherichia coli patD (P77674)
   aldehyde dehydrogenase (NADP+) (EC 1.2.1.4): Arthrobacter nicotinovorans; Thermoplasma acidophilum
   aldehyde dehydrogenase [NAD(P)+] (EC 1.2.1.5): Homo sapiens
9. H+ + NADPH + Glyceraldehyde <-> NADP+ + Glycerol
   L-xylulose reductase (EC 1.1.1.10): Cavia porcellus DCXR (Q920N9); Homo sapiens DCXR (Q7Z4W1); Mesocricetus auratus DCXR (Q91XV4); Mus musculus Dcxr (Q91X52); Rattus norvegicus Dcxr (Q920P0)
   aldehyde reductase (EC 1.1.1.21): Bos taurus; Candida intermedia; Homo sapiens AKR1B10 (O60218), AKR1B1 (P15121); Oryctolagus cuniculus; Rattus norvegicus Akr1b1 (P07943); Sus scrofa AKR1B1 (P80276)
   alcohol dehydrogenase (NADP+) (EC 1.1.1.2): Homo sapiens AKR1A1 (P14550); Rattus norvegicus Akr1a1 (P51635); Sus scrofa AKR1A1 (P50578)
   With NAD(+) or NADP(+) as acceptor (EC 1.1.1): Arabidopsis thaliana AKR4C8 (O80944), AKR4C9 (Q0PGJ6); Bacillus subtilis iolS (P46336), yhdN (P80874); Bombyx mori akr2e (H9JTG9); Drosophila melanogaster Ar3 (Q9Y112); Escherichia coli ydjG (P77256); Rhizobium meliloti SMa1410 (Q92YU2); Schizosaccharomyces pombe SPAC19G12.09 (O13848); Thermotoga maritima TM_1743 (Q9X265)
   prostaglandin-F synthase (EC 1.1.1.188): Bos taurus AKR1C3 (P52897)
   alcohol dehydrogenase (EC 1.1.1.1): Pyrococcus furiosus adhA (O73949)
   glucuronate reductase (EC 1.1.1.19): Homo sapiens
   D-galacturonate reductase (EC 1.1.1.365): Trichoderma reesei gar1 (Q3ZFI7)
   D/L-glyceraldehyde reductase (EC 1.1.1.372): Homo sapiens AKR1B1 (P15121)
   carbonyl reductase (NADPH) (EC 1.1.1.184): Oryctolagus cuniculus
   inhibitors (-): Adipate; Alrestatin; Citrate; Curcumin; Dimethylsuccinic acid; Epalrestat; FK366; Glutarate; Imirestat; M79175; Malonate; Pimelate; Sorbinil; Statil; Suberic acid; Succinate; Tetramethyleneglutaric acid; Tolrestat; Zopolrestat; p-Hydroxymercuribenzoate
   cofactors: Ammonium sulfate
10. Galactosylglycerol + 2 Fatty acid <-> 1,2-Diacyl-3-beta-D-galactosyl-sn-glycerol
11. Galactosylglycerol + 2 Fatty acid <-> 2 H2O + 1,2-Diacyl-3-beta-D-galactosyl-sn-glycerol
12. H2O + Galactosylglycerol <-> Glycerol + Galactose
13. H+ + NADPH + 3-Pyridinecarboxaldehyde <-> NADP+ + 3-Pyridinemethanol
   alcohol dehydrogenase (NADP+) (EC 1.1.1.2): Gallus gallus; Sus scrofa AKR1A1 (P50578)
   aldehyde reductase (EC 1.1.1.21): Cryptococcus flavus; Gallus gallus
14. NADP+ + Alcohol <-> H+ + NADPH + (+)-Camphorquinone
   alcohol dehydrogenase (NADP+) (EC 1.1.1.2): Sus scrofa AKR1A1 (P50578)
15. UDPglucose + 1,2-Diacyl-3-O-(alpha-D-glucopyranosyl)-sn-glycerol <-> UDP + Glc-alpha1->2Glc-alpha1->3acyl2Gro
16. UDP-D-glucose + 1,2-Diacyl-3-O-(alpha-D-glucopyranosyl)-sn-glycerol <-> UDP + Glc-alpha1->2Glc-alpha1->3acyl2Gro
17. NAD+ + 1,3-Propanediol <-> NADH + H+ + 3-Hydroxypropanal
   1,3-propanediol dehydrogenase (EC 1.1.1.202): Clostridium butyricum dhaT (Q8GEZ6)
18. Acyl-[acyl-carrier protein] + sn-3-D-Galactosyl-sn-2-acylglycerol <-> Holo-[acyl-carrier protein] + 1,2-Diacyl-3-beta-D-galactosyl-sn-glycerol
19. UTP + D-Glucose 1-phosphate <-> Diphosphate + UDPglucose
   UTP---glucose-1-phosphate uridylyltransferase (EC 2.7.7.9): Acer pseudoplatanus; Arabidopsis thaliana UGP2 (F4KGY8), UGP2 (Q9M9P3); Bos taurus UGP2 (Q07130); Cucumis melo Q19TV8; Escherichia coli; Felis silvestris catus; Homo sapiens UGP2 (Q16851); Hordeum vulgare Q43772; Oryctolagus cuniculus; Saccharomyces cerevisiae; Solanum tuberosum P19595; Sorghum bicolor
   UDP-N-acetylglucosamine diphosphorylase (EC 2.7.7.23): Escherichia coli glmU (P0ACC7); Sus scrofa
   glucose-1-phosphate cytidylyltransferase (EC 2.7.7.33): Salmonella typhi rfbF (Q8Z5I4)
   UTP-monosaccharide-1-phosphate uridylyltransferase (EC 2.7.7.64): Cucumis melo USP (Q0GZS3); Pisum sativum USP (Q5W915)
   activators (+): Glycerate 3-phosphate
   inhibitors (-): D-Galactose 1-phosphate; Phosphate; UDP; UDPgalactose
   cofactors: Mg2+
20. UTP + alpha-D-Glucose 1-phosphate <-> Diphosphate + UDP-D-glucose
   UTP---glucose-1-phosphate uridylyltransferase (EC 2.7.7.9): Arabidopsis thaliana UGP3 (F4IY62); Homo sapiens UGP2 (Q16851); Solanum tuberosum P19595
   UDP-N-acetylglucosamine diphosphorylase (EC 2.7.7.23): Arabidopsis thaliana
   inhibitors (-): UDP
   cofactors: Mg2+
21. H+ + NADPH + 4-Cyanobenzaldehyde <-> NADP+ + 4-Cyanobenzyl alcohol
   alcohol dehydrogenase (NADP+) (EC 1.1.1.2): Bos taurus AKR1A1 (Q3ZCJ2); Rattus norvegicus; Sus scrofa AKR1A1 (P50578)
22. 1,2-Diacyl-sn-glycerol + Phospholipid <-> Triacylglycerol + Lysophospholipid
23. UDP + Trigalactosyl-diacylglycerol <-> UDPgalactose + Digalactosyl-diacylglycerol
24. UDP-D-galactose + 1,2-Diacyl-3-beta-D-galactosyl-sn-glycerol <-> UDP + Digalactosyl-diacylglycerol
25. UDP-D-galactose + 1,2-Diacyl-sn-glycerol <-> UDP + 1,2-Diacyl-3-beta-D-galactosyl-sn-glycerol
   monogalactosyldiacylglycerol synthase (EC 2.4.1.46): Spinacia oleracea MGD A (Q9SM44)
26. NAD+ + 1-Propanol <-> NADH + H+ + Propanal
   alcohol dehydrogenase (EC 1.1.1.1): Desulfovibrio gigas Q9R593; Equus caballus P00327; Homo sapiens ADH1B (P00325), ADH1C (P00326); Macaca mulatta ADH1A (P28469); Moraxella sp. P81786; Sulfolobus solfataricus adh (P39462)
   aldehyde reductase (EC 1.1.1.21): Candida intermedia; Candida tenuis
   alcohol dehydrogenase (NADP+) (EC 1.1.1.2): Saccharomyces cerevisiae
   3(or 17)beta-hydroxysteroid dehydrogenase (EC 1.1.1.51): Homo sapiens HSD17B10 (Q99714)
   aldehyde dehydrogenase (NAD+) (EC 1.2.1.3): Equus caballus
27. H+ + NADPH + Pyridine-4-aldehyde <-> NADP+ + 4-Pyridinemethanol
   alcohol dehydrogenase (NADP+) (EC 1.1.1.2): Gallus gallus; Homo sapiens; Sus scrofa AKR1A1 (P50578)
   carbonyl reductase (NADPH) (EC 1.1.1.184): Cavia porcellus; Gallus gallus; Homo sapiens CBR3 (O75828), CBR1 (P16152); Mus musculus Cbr1 (P48758); Oryctolagus cuniculus
   aldehyde reductase (EC 1.1.1.21): Cryptococcus flavus; Gallus gallus; Oryctolagus cuniculus
   With NAD(+) or NADP(+) as acceptor (EC 1.1.1): Mus musculus Akr1c21 (Q91WR5)
   3alpha-hydroxysteroid dehydrogenase (B-specific) (EC 1.1.1.50): Mus musculus
   pyridoxine 4-dehydrogenase (EC 1.1.1.65): Schizosaccharomyces pombe
   inhibitors (-): 2-Carboxybenzaldehyde
28. ATP + 1,2-Diacyl-sn-glycerol <-> ADP + 1,2-Diacyl-sn-glycerol 3-phosphate
   diacylglycerol kinase (EC 2.7.1.107): Drosophila melanogaster rdgA (Q09103); Sus scrofa DGKA (P20192)
   activators (+): 3alpha,12alpha-Dihydroxy-5beta-cholanate; Dioleoylphosphatidylcholine
   inhibitors (-): Phosphatidylinositol
   cofactors: Mg2+
29. H2O + 1,2-Diacyl-sn-glycerol <-> Fatty acid + Acylglycerol
30. 1,2-Diacyl-sn-glycerol + UDPglucose <-> UDP + 3-D-Glucosyl-1,2-diacylglycerol
31. 1,2-Diacyl-sn-glycerol + UDPgalactose <-> UDP + 1,2-Diacyl-3-beta-D-galactosyl-sn-glycerol
32. UDP-D-glucose + 1,2-Diacyl-sn-glycerol <-> UDP + 3-D-Glucosyl-1,2-diacylglycerol
33. Diacylglycerol + UDP-6-sulfoquinovose <-> UDP + Sulfoquinovosyldiacylglycerol
34. NAD+ + Coenzyme A + Propanal <-> NADH + H+ + Propanoyl-CoA
   acetaldehyde dehydrogenase (acetylating) (EC 1.2.1.10): Burkholderia xenovorans LB400 bphI (P51015), bphJ (Q79AF6)
   propanal dehydrogenase (CoA-propanoylating) (EC 1.2.1.87): Burkholderia xenovorans bphI (P51015), bphJ (Q79AF6); Thermus thermophilus bphI (P51015), TTHB247 (Q53WH9), TTHB246 (Q53WI0)
   butanal dehydrogenase (EC 1.2.1.57): Clostridium acetobutylicum
35. Glycerol + Fatty acid <-> Triacylglycerol
36. NAD+ + Glycerol <-> NADH + H+ + D-Glyceraldehyde
37. NAD+ + Glycerol <-> NADH + H+ + Dihydroxyacetone
   glycerol dehydrogenase (EC 1.1.1.6): Citrobacter freundii dhaD (P45511); Clostridium butyricum dhaD1 (Q840D8); Escherichia coli gldA (P0A9S5); Geobacillus stearothermophilus gldA (P32816)
   L-iditol 2-dehydrogenase (EC 1.1.1.14): Ovis aries SORD (P07846)
   activators (+): NH4+
   inhibitors (-): Ca2+; Pyridoxal phosphate
   cofactors: Zn2+
38. NADP+ + Glycerol <-> H+ + NADPH + D-Glyceraldehyde
   alcohol dehydrogenase (NADP+) (EC 1.1.1.2): Gallus gallus; Mus musculus Akr1a1 (Q9JII6); Sus scrofa AKR1A1 (P50578)
   glycerol dehydrogenase (NADP+) (EC 1.1.1.72): Oryctolagus cuniculus; Trichoderma reesei gld1 (Q0GYU5)
   glycerol 2-dehydrogenase (NADP+) (EC 1.1.1.156): Trichoderma reesei gld2 (Q0GYU4)
   aldehyde reductase (EC 1.1.1.21): Homo sapiens AKR1B1 (P15121); Oryctolagus cuniculus AKR1B1 (P15122)
   20alpha-hydroxysteroid dehydrogenase (EC 1.1.1.149): Tetrahymena pyriformis P35430
   trans-1,2-dihydrobenzene-1,2-diol dehydrogenase (EC 1.3.1.20): Canis familiaris DHDH (Q9TV68); Macaca fuscata
   glucuronate reductase (EC 1.1.1.19): Homo sapiens
39. Glycerol <-> H2O + 3-Hydroxypropanal
40. ATP + Glycerol <-> ADP + sn-Glycerol 3-phosphate
   glycerol kinase (EC 2.7.1.30): Arabidopsis thaliana GLPK (Q9M8L4); Candida vini; Cucumis sativus A0A0A0KA32; Enterococcus faecalis glpK (O34154); Plasmodium falciparum; Trypanosoma brucei
   cofactors: Mg2+
41. NADP+ + Glycerol <-> H+ + NADPH + Dihydroxyacetone
   L-xylulose reductase (EC 1.1.1.10): Cavia porcellus DCXR (Q920N9); Homo sapiens DCXR (Q7Z4W1); Mesocricetus auratus DCXR (Q91XV4); Mus musculus Dcxr (Q91X52); Rattus norvegicus Dcxr (Q920P0)
   glycerol dehydrogenase (NADP+) (EC 1.1.1.72): Trichoderma reesei gld1 (Q0GYU5)
   glycerol 2-dehydrogenase (NADP+) (EC 1.1.1.156): Trichoderma reesei gld2 (Q0GYU4)
   aldehyde reductase (EC 1.1.1.21): Homo sapiens AKR1B1 (P15121)
   alcohol dehydrogenase (NADP+) (EC 1.1.1.2): Homo sapiens AKR1A1 (P14550)
   alcohol dehydrogenase (EC 1.1.1.1): Pyrococcus furiosus adhA (O73949)
   trans-1,2-dihydrobenzene-1,2-diol dehydrogenase (EC 1.3.1.20): Canis familiaris DHDH (Q9TV68); Macaca fuscata
42. Glycerol <-> H2O + Lactaldehyde
43. UDPgalactose + 1,2-Diacyl-3-beta-D-galactosyl-sn-glycerol <-> UDP + Digalactosyl-diacylglycerol
44. 2 1,2-Diacyl-3-beta-D-galactosyl-sn-glycerol <-> Diacylglycerol + Digalactosyl-diacylglycerol
45. 2 1,2-Diacyl-3-beta-D-galactosyl-sn-glycerol <-> sn-3-D-Galactosyl-sn-2-acylglycerol + Acyl1-monogalactosyl-diacylglycerol
46. 2 1,2-Diacyl-3-beta-D-galactosyl-sn-glycerol <-> 1,2-Diacyl-sn-glycerol + Digalactosyl-diacylglycerol
47. UDPglucose + 3-D-Glucosyl-1,2-diacylglycerol <-> UDP + Diglucosyl-diacylglycerol
48. UDP-D-glucose + 3-D-Glucosyl-1,2-diacylglycerol <-> UDP + Diglucosyl-diacylglycerol
49. Coenzyme A + Triacylglycerol <-> Acyl-CoA + 1,2-Diacyl-sn-glycerol
   diacylglycerol O-acyltransferase (EC 2.3.1.20): Brassica napus
50. H2O + Triacylglycerol <-> 1,2-Diacyl-sn-glycerol + Fatty acid
51. H2O + Digalactosyl-diacylglycerol <-> Galactose + 1,2-Diacyl-3-beta-D-galactosyl-sn-glycerol
52. Coenzyme A + 1,2-Diacyl-sn-glycerol 3-phosphate <-> Acyl-CoA + 1-Acyl-sn-glycerol 3-phosphate
53. H2O + 1,2-Diacyl-sn-glycerol 3-phosphate <-> Phosphate + 1,2-Diacyl-sn-glycerol
54. H2O + Acylglycerol <-> Glycerol + Fatty acid
55. ATP + Acylglycerol <-> ADP + 1-Acyl-sn-glycerol 3-phosphate
56. Acyl-CoA + Acylglycerol <-> Coenzyme A + 1,2-Diacyl-sn-glycerol
57. NAD+ + H2O + D-Glyceraldehyde <-> NADH + H+ + D-Glycerate
   aldehyde dehydrogenase (NAD+) (EC 1.2.1.3): Bos taurus ALDH2 (P20000)
58. ATP + Dihydroxyacetone <-> Glycerone phosphate + ADP
   glycerone kinase (EC 2.7.1.29): Citrobacter freundii dhaK (P45510); Enterococcus faecalis; Klebsiella pneumoniae
   L-erythrulose 1-kinase (EC 2.7.1.209): Pectobacterium atrosepticum lerK (Q6D8V6)
   inhibitors (-): Fructose 1,6-bisphosphate; Glyceraldehyde
59. sn-Glycerol 3-phosphate + Acyl-CoA <-> Coenzyme A + 1-Acyl-sn-glycerol 3-phosphate
60. H2O + sn-Glycerol 3-phosphate <-> Phosphate + Glycerol
   acid phosphatase (EC 3.1.3.2): Solanum lycopersicum P83379
   enzyme (EC ): Plasmodium falciparum
61. ATP + D-Glycerate <-> ADP + 3-Phospho-D-glycerate
   glycerate kinase (EC 2.7.1.31): Homo sapiens; Pisum sativum; Rattus norvegicus Glyctk (Q0VGK3); Secale cereale; Spinacia oleracea
   inhibitors (-): 2-Phospho-D-glycerate; Glycolate
   cofactors: Mg2+
62. ATP + D-Glycerate <-> 2-Phospho-D-glycerate + ADP
   glycerate 2-kinase (EC 2.7.1.165): Escherichia coli garK (P23524); Picrophilus torridus gck (Q6KZ25)
   Phosphotransferases with an alcohol group as acceptor (EC 2.7.1): Thermotoga maritima
   cofactors: Mg2+

Pathway: Glycerolipid metabolism (SABIO-RK).